RHEA:30731: butanoyl-CoA + FAD + H(+) = (2E)-butenoyl-CoA + FADH2

Left side:
- butanoyl-CoA [butyryl-CoA(4−)]: CHEBI:57371; formula C25H38N7O17P3S, charge -4; SMILES CCCC(=O)SCCNC(=O)CCNC(=O)[C@H](O)C(C)(C)COP(=O)([O-])OP(=O)([O-])OC[C@H]1O[C@@H](n2cnc3c(N)ncnc32)[C@H](O)[C@@H]1OP(=O)([O-])[O-]
- FAD [FAD(3−)]: CHEBI:57692; formula C27H30N9O15P2, charge -3; SMILES Cc1cc2nc3c(=O)[n-]c(=O)nc-3n(C[C@H](O)[C@H](O)[C@H](O)COP(=O)([O-])OP(=O)([O-])OC[C@H]3O[C@@H](n4cnc5c(N)ncnc54)[C@H](O)[C@@H]3O)c2cc1C
- H(+) [hydron]: CHEBI:15378; formula H, charge 1; SMILES [H+]
Right side:
- (2E)-butenoyl-CoA [crotonoyl-CoA(4−)]: CHEBI:57332; formula C25H36N7O17P3S, charge -4; SMILES C/C=C/C(=O)SCCNC(=O)CCNC(=O)[C@H](O)C(C)(C)COP(=O)([O-])OP(=O)([O-])OC[C@H]1O[C@@H](n2cnc3c(N)ncnc32)[C@H](O)[C@@H]1OP(=O)([O-])[O-]
- FADH2 [FADH2(2−)]: CHEBI:58307; formula C27H33N9O15P2, charge -2; SMILES Cc1cc2c(cc1C)N(C[C@H](O)[C@H](O)[C@H](O)COP(=O)([O-])OP(=O)([O-])OC[C@H]1O[C@@H](n3cnc4c(N)ncnc43)[C@H](O)[C@@H]1O)c1[nH]c(=O)[nH]c(=O)c1N2
Reaction SMILES (left to right): CCCC(=O)SCCNC(=O)CCNC(=O)[C@H](O)C(C)(C)COP(=O)([O-])OP(=O)([O-])OC[C@H]1O[C@@H](N2C=NC3=C2N=CN=C3N)[C@H](O)[C@@H]1OP(=O)([O-])[O-].CC1=CC2=C(C=C1C)N(C[C@H](O)[C@H](O)[C@H](O)COP(=O)([O-])OP(=O)([O-])OC[C@H]1O[C@@H](N3C=NC4=C3N=CN=C4N)[C@H](O)[C@@H]1O)C1=NC(=O)[N-]C(=O)C1=N2.[H+]>>C/C=C/C(=O)SCCNC(=O)CCNC(=O)[C@H](O)C(C)(C)COP(=O)([O-])OP(=O)([O-])OC[C@H]1O[C@@H](N2C=NC3=C2N=CN=C3N)[C@H](O)[C@@H]1OP(=O)([O-])[O-].CC1=CC2=C(C=C1C)N(C[C@H](O)[C@H](O)[C@H](O)COP(=O)([O-])OP(=O)([O-])OC[C@H]1O[C@@H](N3C=NC4=C3N=CN=C4N)[C@H](O)[C@@H]1O)C1=C(N2)C(=O)NC(=O)N1
Status: approved, chemically balanced.
Cross-references: Reactome R-HSA-77319.5; KEGG R01175
Specific form of: butanoyl-CoA + A = (2E)-butenoyl-CoA + AH2 (RHEA:25164)
